Data on one enzyme class from the literature (BRENDA) (part 5 of 9)
Reaction: 4-hydroxyphenylpyruvate + O2 = homogentisate + CO2

Ki (continued):
- 0.000028 mM for 3-hydroxy-2-(2-methoxy-5,7-dimethylquinoline-3-carbonyl)-6,6-dimethylcyclohex-2-en-1-one (recombinant His-tagged enzyme, pH 7.0, 30°C); Arabidopsis thaliana [Wang 2015a]
- 0.000029 mM for 2-(2,6-dimethoxyquinoline-3-carbonyl)-3-hydroxycyclohex-2-en-1-one (recombinant His-tagged enzyme, pH 7.0, 30°C); Arabidopsis thaliana [Wang 2015a]
- 0.000029 mM for 2-[(4-chlorophenoxy)acetyl]-3-hydroxycyclohex-2-en-1-one (recombinant His-tagged enzyme, pH 7.0, 30°C); Arabidopsis thaliana [Wang 2016]
- 0.00003 mM for 3-hydroxy-2-(2-methoxy-7-methylquinoline-3-carbonyl)cyclohex-2-en-1-one (recombinant His-tagged enzyme, pH 7.0, 30°C); Arabidopsis thaliana [Wang 2015a]
- 0.000031 mM for 2-[(4-chloro-2-methylphenoxy)acetyl]-3-hydroxycyclohex-2-en-1-one (recombinant His-tagged enzyme, pH 7.0, 30°C); Arabidopsis thaliana [Wang 2016]
- 0.000031 mM for 6-(5-hydroxy-1-methyl-1H-pyrazole-4-carbonyl)-2-methyl-3-(3-(trifluoromethoxy)phenyl) quinazolin-4(3H)-one (recombinant His-tagged enzyme, pH 7.0, 30°C); Homo sapiens [Xu 2014]
- 0.000032 mM for 3-(4-chloro-2-methylphenyl)-6-(5-hydroxy-1-methyl-1H-pyrazole-4-carbonyl)-2-methylquinazolin-4(3H)-one (recombinant His-tagged enzyme, pH 7.0, 30°C); Homo sapiens [Xu 2014]
- 0.000032 mM for 6-(2-hydroxy-6-oxocyclohex-1-ene-1-carbonyl)-1-methyl-3-(4-methylphenyl)quinazoline-2,4(1H,3H)-dione (recombinant His-tagged enzyme, pH 7.0, 30°C); Arabidopsis thaliana [Wang 2015b]
- 0.000033 mM for 3-(3-chlorophenyl)-6-(2-hydroxy-4,4-dimethyl-6-oxocyclohex-1-ene-1-carbonyl)-1-methylquinazoline-2,4(1H,3H)-dione (recombinant His-tagged enzyme, pH 7.0, 30°C); Arabidopsis thaliana [Wang 2015b]
- 0.000033 mM for 6-(2-hydroxy-6-oxocyclohex-1-ene-1-carbonyl)-3-(4-methylphenyl)-1-(prop-2-yn-1-yl)quinazoline-2,4(1H,3H)-dione (recombinant His-tagged enzyme, pH 7.0, 30°C); Arabidopsis thaliana [Wang 2015b]
- 0.000034 mM for 2-[(2-chloro-4-nitrophenoxy)acetyl]-3-hydroxycyclohex-2-en-1-one (recombinant His-tagged enzyme, pH 7.0, 30°C); Arabidopsis thaliana [Wang 2016]
- 0.000034 mM for 3-(4-fluorophenyl)-6-(5-hydroxy-1-methyl-1H-pyrazole-4-carbonyl)-2-methylquinazolin-4(3H)-one (recombinant His-tagged enzyme, pH 7.0, 30°C); Homo sapiens [Xu 2014]
- 0.000034 mM for 6-(5-hydroxy-1-methyl-1H-pyrazole-4-carbonyl)-3-(3-methoxyphenyl)-2-methylquinazolin-4(3H)-one (recombinant His-tagged enzyme, pH 7.0, 30°C); Homo sapiens [Xu 2014]
- 0.000035 mM for 3-hydroxy-2-[2-methoxy-5-(propan-2-yl)quinoline-3-carbonyl]-6,6-dimethylcyclohex-2-en-1-one (recombinant His-tagged enzyme, pH 7.0, 30°C); Arabidopsis thaliana [Wang 2015a]
- 0.000037 mM for 2-[(4-chloro-2-methylphenoxy)acetyl]-3-hydroxy-5-methylcyclohex-2-en-1-one (recombinant His-tagged enzyme, pH 7.0, 30°C); Arabidopsis thaliana [Wang 2016]
- 0.000037 mM for nitisinone (pH 7.0, 30°C, recombinant His-tagged enzyme); Homo sapiens [Xu 2014]
- 0.000038 mM for 6-(2-hydroxy-4,4-dimethyl-6-oxocyclohex-1-ene-1-carbonyl)-3-(4-methylphenyl)-1-(2-methylpropyl)quinazoline-2,4(1H,3H)-dione (recombinant His-tagged enzyme, pH 7.0, 30°C); Arabidopsis thaliana [Wang 2015b]
- 0.000038 mM for 6-(5-hydroxy-1-methyl-1H-pyrazole-4-carbonyl)-3-(2-methoxyphenyl)-2-methylquinazolin-4(3H)-one (recombinant His-tagged enzyme, pH 7.0, 30°C); Homo sapiens [Xu 2014]
- 0.000039 mM for 3-hydroxy-2-(2-methoxy-5,8-dimethylquinoline-3-carbonyl)-6,6-dimethylcyclohex-2-en-1-one (recombinant His-tagged enzyme, pH 7.0, 30°C); Arabidopsis thaliana [Wang 2015a]
- 0.000039 mM for 6-(2-hydroxy-6-oxocyclohex-1-ene-1-carbonyl)-1-methyl-3-(3-methylphenyl)quinazoline-2,4(1H,3H)-dione (recombinant His-tagged enzyme, pH 7.0, 30°C); Arabidopsis thaliana [Wang 2015b]
- 0.00004 mM for 3-(4-fluoro-2-methylphenyl)-6-(5-hydroxy-1-methyl-1H-pyrazole-4-carbonyl)-2-methylquinazolin-4(3H)-one (recombinant His-tagged enzyme, pH 7.0, 30°C); Homo sapiens [Xu 2014]
- 0.000041 mM for 2-(7-bromo-2-methoxy-6-methylquinoline-3-carbonyl)-3-hydroxy-6,6-dimethylcyclohex-2-en-1-one (recombinant His-tagged enzyme, pH 7.0, 30°C); Arabidopsis thaliana [Wang 2015a]
- 0.000042 mM for 6-(2-hydroxy-6-oxocyclohex-1-ene-1-carbonyl)-1-methyl-3-(2-methylphenyl)quinazoline-2,4(1H,3H)-dione (recombinant His-tagged enzyme, pH 7.0, 30°C); Arabidopsis thaliana [Wang 2015b]
- 0.000043 mM for 2-[(2,4-dichlorophenoxy)acetyl]-3-hydroxycyclohex-2-en-1-one (recombinant His-tagged enzyme, pH 7.0, 30°C); Arabidopsis thaliana [Wang 2016]
- 0.000043 mM for 6-(2-hydroxy-4,4-dimethyl-6-oxocyclohex-1-ene-1-carbonyl)-3-(4-methylphenyl)-1-propylquinazoline-2,4(1H,3H)-dione (recombinant His-tagged enzyme, pH 7.0, 30°C); Arabidopsis thaliana [Wang 2015b]
- 0.000045 mM for 1-ethyl-6-(2-hydroxy-4,4-dimethyl-6-oxocyclohex-1-ene-1-carbonyl)-3-(4-methylphenyl)quinazoline-2,4(1H,3H)-dione (recombinant His-tagged enzyme, pH 7.0, 30°C); Arabidopsis thaliana [Wang 2015b]
- 0.000045 mM for 2-[(2,6-dichlorophenoxy)acetyl]-3-hydroxycyclohex-2-en-1-one (recombinant His-tagged enzyme, pH 7.0, 30°C); Arabidopsis thaliana [Wang 2016]
- 0.000045 mM for 3-hydroxy-2-[(2-nitrophenoxy)acetyl]cyclohex-2-en-1-one (recombinant His-tagged enzyme, pH 7.0, 30°C); Arabidopsis thaliana [Wang 2016]
- 0.000047 mM for 1-ethyl-6-(2-hydroxy-4-methyl-6-oxocyclohex-1-ene-1-carbonyl)-3-(4-methylphenyl)quinazoline-2,4(1H,3H)-dione (recombinant His-tagged enzyme, pH 7.0, 30°C); Arabidopsis thaliana [Wang 2015b]
- 0.000054 mM for 6-(2-hydroxy-4,4-dimethyl-6-oxocyclohex-1-ene-1-carbonyl)-3-(4-methylphenyl)-1-(prop-2-yn-1-yl)quinazoline-2,4(1H,3H)-dione (recombinant His-tagged enzyme, pH 7.0, 30°C); Arabidopsis thaliana [Wang 2015b]
- 0.000055 mM for 2-(6-bromo-2-methoxy-5-methylquinoline-3-carbonyl)-3-hydroxy-6,6-dimethylcyclohex-2-en-1-one (recombinant His-tagged enzyme, pH 7.0, 30°C); Arabidopsis thaliana [Wang 2015a]
- 0.000055 mM for 2-(8-chloro-2-methoxyquinoline-3-carbonyl)-3-hydroxy-6,6-dimethylcyclohex-2-en-1-one (recombinant His-tagged enzyme, pH 7.0, 30°C); Arabidopsis thaliana [Wang 2015a]
- 0.000055 mM for 3-hydroxy-2-[(pentafluorophenoxy)acetyl]cyclohex-2-en-1-one (recombinant His-tagged enzyme, pH 7.0, 30°C); Arabidopsis thaliana [Wang 2016]
- 0.000058 mM for 6-(5-hydroxy-1-methyl-1H-pyrazole-4-carbonyl)-2-methyl-3-o-tolylquinazolin-4(3H)-one (recombinant His-tagged enzyme, pH 7.0, 30°C); Homo sapiens [Xu 2014]
- 0.000059 mM for 3-(2,4-dimethylphenyl)-6-(5-hydroxy-1-methyl-1H-pyrazole-4-carbonyl)-2-methylquinazolin-4(3H)-one (recombinant His-tagged enzyme, pH 7.0, 30°C); Homo sapiens [Xu 2014]
- 0.00006 mM for 6-(5-hydroxy-1-methyl-1H-pyrazole-4-carbonyl)-3-(4-methoxyphenyl)-2-methylquinazolin-4(3H)-one (recombinant His-tagged enzyme, pH 7.0, 30°C); Homo sapiens [Xu 2014]
- 0.000062 mM for 3-hydroxy-2-(2-methoxyquinoline-3-carbonyl)cyclohex-2-en-1-one (recombinant His-tagged enzyme, pH 7.0, 30°C); Arabidopsis thaliana [Wang 2015a]
- 0.000066 mM for 2-[(2,4-dibromophenoxy)acetyl]-3-hydroxycyclohex-2-en-1-one (recombinant His-tagged enzyme, pH 7.0, 30°C); Arabidopsis thaliana [Wang 2016]
- 0.000067 mM for 6-(2-hydroxy-4-methyl-6-oxocyclohex-1-ene-1-carbonyl)-1-methyl-3-(3-methylphenyl)quinazoline-2,4(1H,3H)-dione (recombinant His-tagged enzyme, pH 7.0, 30°C); Arabidopsis thaliana [Wang 2015b]
- 0.000069 mM for 3-hydroxy-2-[(4-methyl-2-nitrophenoxy)acetyl]cyclohex-2-en-1-one (recombinant His-tagged enzyme, pH 7.0, 30°C); Arabidopsis thaliana [Wang 2016]
- 0.000072 mM for 2-(7-chloro-2-methoxyquinoline-3-carbonyl)-3-hydroxycyclohex-2-en-1-one (recombinant His-tagged enzyme, pH 7.0, 30°C); Arabidopsis thaliana [Wang 2015a]
- 0.000074 mM for 3-hydroxy-2-(2-methoxy-6-methylquinoline-3-carbonyl)-5,5-dimethylcyclohex-2-en-1-one (recombinant His-tagged enzyme, pH 7.0, 30°C); Arabidopsis thaliana [Wang 2015a]
- 0.000074 mM for 6-(5-hydroxy-1,3-dimethyl-1H-pyrazole-4-carbonyl)-2-methyl-3-m-tolylquinazolin-4(3H)-one (recombinant His-tagged enzyme, pH 7.0, 30°C); Homo sapiens [Xu 2014]
- 0.000075 mM for 2-[(3-chlorophenoxy)acetyl]-3-hydroxycyclohex-2-en-1-one (recombinant His-tagged enzyme, pH 7.0, 30°C); Arabidopsis thaliana [Wang 2016]
- 0.000075 mM for 3-hydroxy-2-(quinoline-3-carbonyl)cyclohex-2-en-1-one (recombinant His-tagged enzyme, pH 7.0, 30°C); Arabidopsis thaliana [Wang 2015a]
- 0.000076 mM for 2-(2,7-dimethoxyquinoline-3-carbonyl)-3-hydroxycyclohex-2-en-1-one (recombinant His-tagged enzyme, pH 7.0, 30°C); Arabidopsis thaliana [Wang 2015a]
- 0.000077 mM for 3-hydroxy-2-[(2-methyl-4-nitrophenoxy)acetyl]cyclohex-2-en-1-one (recombinant His-tagged enzyme, pH 7.0, 30°C); Arabidopsis thaliana [Wang 2016]
- 0.000078 mM for 2-[(4-bromo-2-methylphenoxy)acetyl]-3-hydroxycyclohex-2-en-1-one (recombinant His-tagged enzyme, pH 7.0, 30°C); Arabidopsis thaliana [Wang 2016]
- 0.000079 mM for 3-(2-fluorophenyl)-6-(5-hydroxy-1,3-dimethyl-1H-pyrazole-4-carbonyl)-2-methylquinazolin-4(3H)-one (recombinant His-tagged enzyme, pH 7.0, 30°C); Homo sapiens [Xu 2014]
- 0.000079 mM for 3-hydroxy-4,4-dimethyl-2-[[(naphthalen-2-yl)oxy]acetyl]cyclohex-2-en-1-one (recombinant His-tagged enzyme, pH 7.0, 30°C); Arabidopsis thaliana [Wang 2016]
- 0.000081 mM for 3-(2-fluoro-4-methylphenyl)-6-(5-hydroxy-1,3-dimethyl-1H-pyrazole-4-carbonyl)-2-methylquinazolin-4(3H)-one (recombinant His-tagged enzyme, pH 7.0, 30°C); Homo sapiens [Xu 2014]
- 0.000082 mM for 2,6-difluoro-4-[2-(2-hydroxy-6-oxocyclohex-1-en-1-yl)-2-oxoethoxy]benzonitrile (recombinant His-tagged enzyme, pH 7.0, 30°C); Arabidopsis thaliana [Wang 2016]
- 0.000086 mM for 3-(2-chlorophenyl)-6-(5-hydroxy-1,3-dimethyl-1H-pyrazole-4-carbonyl)-2-methylquinazolin-4(3H)-one (recombinant His-tagged enzyme, pH 7.0, 30°C); Homo sapiens [Xu 2014]
- 0.000087 mM for 3-(2-bromo-4-methylphenyl)-6-(5-hydroxy-1,3-dimethyl-1H-pyrazole-4-carbonyl)-2-methylquinazolin-4(3H)-one (recombinant His-tagged enzyme, pH 7.0, 30°C); Homo sapiens [Xu 2014]
- 0.000088 mM for 2-[(2,4-dibromophenoxy)acetyl]-3-hydroxy-5,5-dimethylcyclohex-2-en-1-one (recombinant His-tagged enzyme, pH 7.0, 30°C); Arabidopsis thaliana [Wang 2016]
- 0.00009 mM for 3-(2-chloro-4-methylphenyl)-6-(5-hydroxy-1-methyl-1H-pyrazole-4-carbonyl)-2-methylquinazolin-4(3H)-one (recombinant His-tagged enzyme, pH 7.0, 30°C); Homo sapiens [Xu 2014]
- 0.00009 mM for 3-(3-fluorophenyl)-6-(5-hydroxy-1,3-dimethyl-1H-pyrazole-4-carbonyl)-2-methylquinazolin-4(3H)-one (recombinant His-tagged enzyme, pH 7.0, 30°C); Homo sapiens [Xu 2014]
- 0.000093 mM for 3-(3-bbromophenyl)-6-(5-hydroxy-1,3-dimethyl-1H-pyrazole-4-carbonyl)-2-methylquinazolin-4(3H)-one (recombinant His-tagged enzyme, pH 7.0, 30°C); Homo sapiens [Xu 2014]
- 0.000099 mM for 3-hydroxy-2-(2-methoxy-6-methylquinoline-3-carbonyl)-6-methylcyclohex-2-en-1-one (recombinant His-tagged enzyme, pH 7.0, 30°C); Arabidopsis thaliana [Wang 2015a]
- 0.000109 mM for 3-(2-chloro-4-methylphenyl)-6-(5-hydroxy-1,3-dimethyl-1H-pyrazole-4-carbonyl)-2-methylquinazolin-4(3H)-one (recombinant His-tagged enzyme, pH 7.0, 30°C); Homo sapiens [Xu 2014]
- 0.00011 mM for 2-[(4-chloro-2-methylphenoxy)acetyl]-3-hydroxy-5,5-dimethylcyclohex-2-en-1-one (recombinant His-tagged enzyme, pH 7.0, 30°C); Arabidopsis thaliana [Wang 2016]
- 0.000112 mM for 6-(2-hydroxy-4,4-dimethyl-6-oxocyclohex-1-ene-1-carbonyl)-1-methyl-3-(2-methylphenyl)quinazoline-2,4(1H,3H)-dione (recombinant His-tagged enzyme, pH 7.0, 30°C); Arabidopsis thaliana [Wang 2015b]
- 0.000113 mM for 2-[(2,3-dichlorophenoxy)acetyl]-3-hydroxycyclohex-2-en-1-one (recombinant His-tagged enzyme, pH 7.0, 30°C); Arabidopsis thaliana [Wang 2016]
- 0.000115 mM for 3-(4-chlorophenyl)-6-(2-hydroxy-4,4-dimethyl-6-oxocyclohex-1-ene-1-carbonyl)-1-methylquinazoline-2,4(1H,3H)-dione (recombinant His-tagged enzyme, pH 7.0, 30°C); Arabidopsis thaliana [Wang 2015b]
- 0.000121 mM for 2-[(2,5-dichlorophenoxy)acetyl]-3-hydroxycyclohex-2-en-1-one (recombinant His-tagged enzyme, pH 7.0, 30°C); Arabidopsis thaliana [Wang 2016]
- 0.00013 mM for 3-(4-bromophenyl)-6-(5-hydroxy-1,3-dimethyl-1H-pyrazole-4-carbonyl)-2-methylquinazolin-4(3H)-one (recombinant His-tagged enzyme, pH 7.0, 30°C); Homo sapiens [Xu 2014]
- 0.000132 mM for 3-hydroxy-2-[2-methoxy-6-(propan-2-yl)quinoline-3-carbonyl]-6,6-dimethylcyclohex-2-en-1-one (recombinant His-tagged enzyme, pH 7.0, 30°C); Arabidopsis thaliana [Wang 2015a]
- 0.000134 mM for 3-hydroxy-2-[[2-(trifluoromethyl)phenoxy]acetyl]cyclohex-2-en-1-one (recombinant His-tagged enzyme, pH 7.0, 30°C); Arabidopsis thaliana [Wang 2016]
- 0.000139 mM for 1-[(2-fluorophenyl)methyl]-6-(2-hydroxy-6-oxocyclohex-1-ene-1-carbonyl)-3-(4-methylphenyl)quinazoline-2,4(1H,3H)-dione (recombinant His-tagged enzyme, pH 7.0, 30°C); Arabidopsis thaliana [Wang 2015b]
- 0.000141 mM for 6-(2-hydroxy-6-oxocyclohex-1-ene-1-carbonyl)-1-[(3-methoxyphenyl)methyl]-3-(4-methylphenyl)quinazoline-2,4(1H,3H)-dione (recombinant His-tagged enzyme, pH 7.0, 30°C); Arabidopsis thaliana [Wang 2015b]
- 0.000156 mM for 6-(5-hydroxy-1,3-dimethyl-1H-pyrazole-4-carbonyl)-2-methyl-3-p-tolylquinazolin-4(3H)-one (recombinant His-tagged enzyme, pH 7.0, 30°C); Homo sapiens [Xu 2014]
- 0.00016 mM for 6-(5-hydroxy-1-methyl-1H-pyrazole-4-carbonyl)-2-methyl-3-(4-(trifluoromethoxy)phenyl) quinazolin-4(3H)-one (recombinant His-tagged enzyme, pH 7.0, 30°C); Homo sapiens [Xu 2014]
- 0.000161 mM for 3-(2,4-dimethylphenyl)-6-(5-hydroxy-1,3-dimethyl-1H-pyrazole-4-carbonyl)-2-methylquinazolin-4(3H)-one (recombinant His-tagged enzyme, pH 7.0, 30°C); Homo sapiens [Xu 2014]
- 0.00017 mM for 3-(2-fluoro-4-methylphenyl)-6-(5-hydroxy-1-methyl-1H-pyrazole-4-carbonyl)-2-methylquinazolin-4(3H)-one (recombinant His-tagged enzyme, pH 7.0, 30°C); Homo sapiens [Xu 2014]
- 0.000171 mM for 3-hydroxy-2-(5-methyl-2-propoxyquinoline-3-carbonyl)cyclohex-2-en-1-one (recombinant His-tagged enzyme, pH 7.0, 30°C); Arabidopsis thaliana [Wang 2015a]
- 0.000173 mM for 3-(3-chlorophenyl)-6-(5-hydroxy-1,3-dimethyl-1H-pyrazole-4-carbonyl)-2-methylquinazolin-4(3H)-one (recombinant His-tagged enzyme, pH 7.0, 30°C); Homo sapiens [Xu 2014]
- 0.000177 mM for 3-(4-chloro-2-methylphenyl)-6-(5-hydroxy-1,3-dimethyl-1H-pyrazole-4-carbonyl)-2-methylquinazolin-4(3H)-one (recombinant His-tagged enzyme, pH 7.0, 30°C); Homo sapiens [Xu 2014]
- 0.000184 mM for 3-hydroxy-2-[(2,4,6-trichlorophenoxy)acetyl]cyclohex-2-en-1-one (recombinant His-tagged enzyme, pH 7.0, 30°C); Arabidopsis thaliana [Wang 2016]
- 0.000189 mM for 2-[[(1-bromonaphthalen-2-yl)oxy]acetyl]-3-hydroxycyclohex-2-en-1-one (recombinant His-tagged enzyme, pH 7.0, 30°C); Arabidopsis thaliana [Wang 2016]
- 0.000197 mM for 2-[(2,4-dichlorophenoxy)acetyl]-3-hydroxy-5-methylcyclohex-2-en-1-one (recombinant His-tagged enzyme, pH 7.0, 30°C); Arabidopsis thaliana [Wang 2016]
- 0.000203 mM for 1-[(2-fluorophenyl)methyl]-6-(2-hydroxy-4,4-dimethyl-6-oxocyclohex-1-ene-1-carbonyl)-3-(4-methylphenyl)quinazoline-2,4(1H,3H)-dione (recombinant His-tagged enzyme, pH 7.0, 30°C); Arabidopsis thaliana [Wang 2015b]
- 0.000207 mM for 6-(5-hydroxy-1,3-dimethyl-1H-pyrazole-4-carbonyl)-3-(2-methoxyphenyl)-2-methylquinazolin-4(3H)-one (recombinant His-tagged enzyme, pH 7.0, 30°C); Homo sapiens [Xu 2014]
- 0.000208 mM for 2-[(4-fluoro-2-methylphenoxy)acetyl]-3-hydroxycyclohex-2-en-1-one (recombinant His-tagged enzyme, pH 7.0, 30°C); Arabidopsis thaliana [Wang 2016]
- 0.000213 mM for 2-[2-(benzyloxy)-5-methylquinoline-3-carbonyl]-3-hydroxycyclohex-2-en-1-one (recombinant His-tagged enzyme, pH 7.0, 30°C); Arabidopsis thaliana [Wang 2015a]
- 0.000215 mM for 3-hydroxy-2-[[(naphthalen-1-yl)oxy]acetyl]cyclohex-2-en-1-one (recombinant His-tagged enzyme, pH 7.0, 30°C); Arabidopsis thaliana [Wang 2016]
- 0.000219 mM for 3-(4-fluoro-2-methylphenyl)-6-(5-hydroxy-1,3-dimethyl-1H-pyrazole-4-carbonyl)-2-methylquinazolin-4(3H)-one (recombinant His-tagged enzyme, pH 7.0, 30°C); Homo sapiens [Xu 2014]
- 0.000222 mM for 2-(6-ethyl-2-methoxyquinoline-3-carbonyl)-3-hydroxy-6,6-dimethylcyclohex-2-en-1-one (recombinant His-tagged enzyme, pH 7.0, 30°C); Arabidopsis thaliana [Wang 2015a]
- 0.000237 mM for 3-(4-chlorophenyl)-6-(5-hydroxy-1,3-dimethyl-1H-pyrazole-4-carbonyl)-2-methylquinazolin-4(3H)-one (recombinant His-tagged enzyme, pH 7.0, 30°C); Homo sapiens [Xu 2014]
- 0.000238 mM for 6-(5-hydroxy-1,3-dimethyl-1H-pyrazole-4-carbonyl)-3-(4-methoxyphenyl)-2-methylquinazolin-4(3H)-one (recombinant His-tagged enzyme, pH 7.0, 30°C); Homo sapiens [Xu 2014]
- 0.000242 mM for 2-[(2,4-dichlorophenoxy)acetyl]-3-hydroxy-4,4-dimethylcyclohex-2-en-1-one (recombinant His-tagged enzyme, pH 7.0, 30°C); Arabidopsis thaliana [Wang 2016]
- 0.000245 mM for 6-(2-hydroxy-4,4-dimethyl-6-oxocyclohex-1-ene-1-carbonyl)-1-methyl-3-(4-methylphenyl)quinazoline-2,4(1H,3H)-dione (recombinant His-tagged enzyme, pH 7.0, 30°C); Arabidopsis thaliana [Wang 2015b]
- 0.000247 mM for 3-(4-fluorophenyl)-6-(5-hydroxy-1,3-dimethyl-1H-pyrazole-4-carbonyl)-2-methylquinazolin-4(3H)-one (recombinant His-tagged enzyme, pH 7.0, 30°C); Homo sapiens [Xu 2014]
- 0.000248 mM for 6-(5-hydroxy-1,3-dimethyl-1H-pyrazole-4-carbonyl)-2-methyl-3-o-tolylquinazolin-4(3H)-one (recombinant His-tagged enzyme, pH 7.0, 30°C); Homo sapiens [Xu 2014]
- 0.000253 mM for 3-hydroxy-2-[[(naphthalen-2-yl)oxy]acetyl]cyclohex-2-en-1-one (recombinant His-tagged enzyme, pH 7.0, 30°C); Arabidopsis thaliana [Wang 2016]
- 0.000267 mM for 2-[(3,4-dichlorophenoxy)acetyl]-3-hydroxycyclohex-2-en-1-one (recombinant His-tagged enzyme, pH 7.0, 30°C); Arabidopsis thaliana [Wang 2016]
- 0.000291 mM for 2-(7-chloro-2-methoxy-6-methylquinoline-3-carbonyl)-3-hydroxy-6,6-dimethylcyclohex-2-en-1-one (recombinant His-tagged enzyme, pH 7.0, 30°C); Arabidopsis thaliana [Wang 2015a]
- 0.000298 mM for 3-hydroxy-2-(2-methoxy-6-methylquinoline-3-carbonyl)-6,6-dimethylcyclohex-2-en-1-one (recombinant His-tagged enzyme, pH 7.0, 30°C); Arabidopsis thaliana [Wang 2015a]
- 0.000301 mM for 3-hydroxy-2-[(4-methoxyphenoxy)acetyl]cyclohex-2-en-1-one (recombinant His-tagged enzyme, pH 7.0, 30°C); Arabidopsis thaliana [Wang 2016]
- 0.000304 mM for 2-(2,7-dimethoxyquinoline-3-carbonyl)-3-hydroxy-6,6-dimethylcyclohex-2-en-1-one (recombinant His-tagged enzyme, pH 7.0, 30°C); Arabidopsis thaliana [Wang 2015a]
- 0.000327 mM for 1-[(2-fluorophenyl)methyl]-6-(2-hydroxy-4,4-dimethyl-6-oxocyclohex-1-ene-1-carbonyl)-3-(4-methylphenyl)quinazoline-2,4(1H,3H)-dione (recombinant His-tagged enzyme, pH 7.0, 30°C); Arabidopsis thaliana [Wang 2015b]
- 0.000341 mM for 3-hydroxy-2-(2-methoxy-7-sulfanylquinoline-3-carbonyl)-6,6-dimethylcyclohex-2-en-1-one (recombinant His-tagged enzyme, pH 7.0, 30°C); Arabidopsis thaliana [Wang 2015a]
- 0.000351 mM for 2-[(4-chloro-2-fluorophenoxy)acetyl]-3-hydroxycyclohex-2-en-1-one (recombinant His-tagged enzyme, pH 7.0, 30°C); Arabidopsis thaliana [Wang 2016]
- 0.000354 mM for 3-hydroxy-2-[[4-(methanesulfonyl)phenoxy]acetyl]cyclohex-2-en-1-one (recombinant His-tagged enzyme, pH 7.0, 30°C); Arabidopsis thaliana [Wang 2016]
- 0.000355 mM for 1-benzyl-6-(2-hydroxy-6-oxocyclohex-1-ene-1-carbonyl)-3-(4-methylphenyl)quinazoline-2,4(1H,3H)-dione (recombinant His-tagged enzyme, pH 7.0, 30°C); Arabidopsis thaliana [Wang 2015b]
- 0.000369 mM for 2-[[4-(4-chlorobenzoyl)phenoxy]acetyl]-3-hydroxycyclohex-2-en-1-one (recombinant His-tagged enzyme, pH 7.0, 30°C); Arabidopsis thaliana [Wang 2016]
- 0.000408 mM for 6-(2-hydroxy-4,4-dimethyl-6-oxocyclohex-1-ene-1-carbonyl)-1-methyl-3-(3-methylphenyl)quinazoline-2,4(1H,3H)-dione (recombinant His-tagged enzyme, pH 7.0, 30°C); Arabidopsis thaliana [Wang 2015b]
- 0.000458 mM for 1-benzyl-6-(2-hydroxy-4,4-dimethyl-6-oxocyclohex-1-ene-1-carbonyl)-3-(4-methylphenyl)quinazoline-2,4(1H,3H)-dione (recombinant His-tagged enzyme, pH 7.0, 30°C); Arabidopsis thaliana [Wang 2015b]
- 0.000544 mM for 3-hydroxy-2-[[4-(methanesulfonyl)phenoxy]acetyl]-5-methylcyclohex-2-en-1-one (recombinant His-tagged enzyme, pH 7.0, 30°C); Arabidopsis thaliana [Wang 2016]
- 0.000547 mM for 2-[(4-fluoro-2-methylphenoxy)acetyl]-3-hydroxycyclohex-2-en-1-one (recombinant His-tagged enzyme, pH 7.0, 30°C); Arabidopsis thaliana [Wang 2016]
- 0.000561 mM for 3-hydroxy-2-[[3-(trifluoromethyl)phenoxy]acetyl]cyclohex-2-en-1-one (recombinant His-tagged enzyme, pH 7.0, 30°C); Arabidopsis thaliana [Wang 2016]
- 0.000598 mM for 3-hydroxy-2-[[2-(methylsulfanyl)phenoxy]acetyl]cyclohex-2-en-1-one (recombinant His-tagged enzyme, pH 7.0, 30°C); Arabidopsis thaliana [Wang 2016]
- 0.000623 mM for 3-hydroxy-2-[(3-methylphenoxy)acetyl]cyclohex-2-en-1-one (recombinant His-tagged enzyme, pH 7.0, 30°C); Arabidopsis thaliana [Wang 2016]
- 0.000626 mM for 2-(7-fluoro-2-methoxy-6-methylquinoline-3-carbonyl)-3-hydroxy-6,6-dimethylcyclohex-2-en-1-one (recombinant His-tagged enzyme, pH 7.0, 30°C); Arabidopsis thaliana [Wang 2015a]
- 0.000627 mM for 6-(2-hydroxy-6-oxocyclohex-1-ene-1-carbonyl)-3-(4-methylphenyl)quinazoline-2,4(1H,3H)-dione (recombinant His-tagged enzyme, pH 7.0, 30°C); Arabidopsis thaliana [Wang 2015b]
- 0.000668 mM for 6-(2-hydroxy-4,4-dimethyl-6-oxocyclohex-1-ene-1-carbonyl)-3-(4-methylphenyl)quinazoline-2,4(1H,3H)-dione (recombinant His-tagged enzyme, pH 7.0, 30°C); Arabidopsis thaliana [Wang 2015b]
- 0.000815 mM for 6-[2-(2-hydroxy-6-oxocyclohex-1-en-1-yl)-2-oxoethoxy]naphthalene-1-carbonitrile (recombinant His-tagged enzyme, pH 7.0, 30°C); Arabidopsis thaliana [Wang 2016]
- 0.000894 mM for 3-hydroxy-2-[(2-methylphenoxy)acetyl]cyclohex-2-en-1-one (recombinant His-tagged enzyme, pH 7.0, 30°C); Arabidopsis thaliana [Wang 2016]
- 0.000956 mM for 2-[(3,5-dichlorophenoxy)acetyl]-3-hydroxycyclohex-2-en-1-one (recombinant His-tagged enzyme, pH 7.0, 30°C); Arabidopsis thaliana [Wang 2016]
- 0.000988 mM for 3-hydroxy-2-[(4-methylphenoxy)acetyl]cyclohex-2-en-1-one (recombinant His-tagged enzyme, pH 7.0, 30°C); Arabidopsis thaliana [Wang 2016]
- 0.001 mM for tembotrione (pH 6, 35°C); Sphingobium sp. [Liu 2020]
- 0.001052 mM for 3-hydroxy-2-[[4-(trifluoromethyl)phenoxy]acetyl]cyclohex-2-en-1-one (recombinant His-tagged enzyme, pH 7.0, 30°C); Arabidopsis thaliana [Wang 2016]
- 0.001133 mM for 3-hydroxy-4,4-dimethyl-2-[[(naphthalen-1-yl)oxy]acetyl]cyclohex-2-en-1-one (recombinant His-tagged enzyme, pH 7.0, 30°C); Arabidopsis thaliana [Wang 2016]
- 0.001143 mM for 2-[(2-chlorophenoxy)acetyl]-3-hydroxycyclohex-2-en-1-one (recombinant His-tagged enzyme, pH 7.0, 30°C); Arabidopsis thaliana [Wang 2016]
- 0.001243 mM for 3-hydroxy-2-(phenoxyacetyl)cyclohex-2-en-1-one (recombinant His-tagged enzyme, pH 7.0, 30°C); Arabidopsis thaliana [Wang 2016]
- 0.001298 mM for 3-hydroxy-5-methyl-2-[[(naphthalen-1-yl)oxy]acetyl]cyclohex-2-en-1-one (recombinant His-tagged enzyme, pH 7.0, 30°C); Arabidopsis thaliana [Wang 2016]
- 0.0013 mM for (2,6-difluoro-4-hydroxyphenyl)pyruvate; Pseudomonas sp. [Pascal 1985]
- 0.0013 mM for mesotrione (pH 6, 35°C); Sphingobium sp. [Liu 2020]
- 0.001596 mM for 3-hydroxy-5,5-dimethyl-2-[(2-methylphenoxy)acetyl]cyclohex-2-en-1-one (recombinant His-tagged enzyme, pH 7.0, 30°C); Arabidopsis thaliana [Wang 2016]
- 0.002001 mM for 2-[(4-chloro-2-methylphenoxy)acetyl]-3-hydroxy-4,4-dimethylcyclohex-2-en-1-one (recombinant His-tagged enzyme, pH 7.0, 30°C); Arabidopsis thaliana [Wang 2016]
- 0.002141 mM for 2-[(2-chlorophenoxy)acetyl]-3-hydroxy-5,5-dimethylcyclohex-2-en-1-one (recombinant His-tagged enzyme, pH 7.0, 30°C); Arabidopsis thaliana [Wang 2016]
- 0.002335 mM for 6-[2-(2-hydroxy-4,4-dimethyl-6-oxocyclohex-1-en-1-yl)-2-oxoethoxy]naphthalene-1-carbonitrile (recombinant His-tagged enzyme, pH 7.0, 30°C); Arabidopsis thaliana [Wang 2016]
- 0.0025 mM for topramezone (pH 6, 35°C); Sphingobium sp. [Liu 2020]
- 0.002831 mM for 2-[[(5-bromonaphthalen-2-yl)oxy]acetyl]-3-hydroxycyclohex-2-en-1-one (recombinant His-tagged enzyme, pH 7.0, 30°C); Arabidopsis thaliana [Wang 2016]
- 0.003152 mM for 7-[2-(2-hydroxy-6-oxocyclohex-1-en-1-yl)-2-oxoethoxy]-2H-1-benzopyran-2-one (recombinant His-tagged enzyme, pH 7.0, 30°C); Arabidopsis thaliana [Wang 2016]
- 0.003556 mM for 3-hydroxy-5,5-dimethyl-2-[[(naphthalen-1-yl)oxy]acetyl]cyclohex-2-en-1-one (recombinant His-tagged enzyme, pH 7.0, 30°C); Arabidopsis thaliana [Wang 2016]
- 0.003615 mM for 3-hydroxy-5-methyl-2-[[(naphthalen-2-yl)oxy]acetyl]cyclohex-2-en-1-one (recombinant His-tagged enzyme, pH 7.0, 30°C); Arabidopsis thaliana [Wang 2016]
- 0.003662 mM for 3-hydroxy-5,5-dimethyl-2-[[(naphthalen-2-yl)oxy]acetyl]cyclohex-2-en-1-one (recombinant His-tagged enzyme, pH 7.0, 30°C); Arabidopsis thaliana [Wang 2016]
- 0.00393 mM for 2-[[(5-bromonaphthalen-2-yl)oxy]acetyl]-3-hydroxy-5,5-dimethylcyclohex-2-en-1-one (recombinant His-tagged enzyme, pH 7.0, 30°C); Arabidopsis thaliana [Wang 2016]
- 0.004803 mM for 2-[(2,4-dichlorophenoxy)acetyl]-3-hydroxy-5,5-dimethylcyclohex-2-en-1-one (recombinant His-tagged enzyme, pH 7.0, 30°C); Arabidopsis thaliana [Wang 2016]
- 0.005571 mM for 3-hydroxy-5,5-dimethyl-2-(phenoxyacetyl)cyclohex-2-en-1-one (recombinant His-tagged enzyme, pH 7.0, 30°C); Arabidopsis thaliana [Wang 2016]
- 0.006 mM for isoxaflutole (pH 6, 35°C); Sphingobium sp. [Liu 2020]
- 0.0137 mM for pinocembrin (pH and temperature not specified in the publication); Sus scrofa [Chiari 2015]
- 0.014 mM for pentafluorophenylpyruvate; Sus scrofa [Forbes 1994]
- 0.15 mM for thiophenol oxalate; Sus scrofa [Forbes 1994]
- 0.4 mM for 4-hydroxyphenylpyruvate (about, enzyme form 3); Homo sapiens [Rundgren 1977a]
- 0.7 mM for 4-hydroxyphenylpyruvate (about, enzyme form 2); Homo sapiens [Rundgren 1977a]
- 1.9 mM for 4-hydroxyphenylpyruvate (pH 7.0, 50°C); Picrophilus torridus [Frick 2014]

IC50:
- IC50 values: 0.015 mg/ml for manuka oil, 0.00402 mg/ml for triketone-rich fraction, 0.00314 mg/ml for leptospermone and 0.00022 mg/ml for grandiflorone; Arabidopsis thaliana [Dayan 2007]
- 0.0000013 mM for isoxaflutole (wild-type, pH 7, 20°C); Arabidopsis thaliana [Schindler 2019]
- 0.0000013 mM for topramezone (wild-type, pH 7, 20°C); Arabidopsis thaliana [Schindler 2019]
- 0.0000016 mM for topramezone (mutant M335H/P336A/E363Q, pH 7, 20°C); Arabidopsis thaliana [Schindler 2019]
- 0.0000017 mM for sulcotrione (wild-type, pH 7, 20°C); Arabidopsis thaliana [Schindler 2019]
- 0.0000018 mM for mesotrione (wild-type, pH 7, 20°C); Arabidopsis thaliana [Schindler 2019]
- 0.0000022 mM for tembotrione (wild-type, pH 7, 20°C); Arabidopsis thaliana [Schindler 2019]
- 0.0000025 mM for isoxaflutole (mutant M335H/P336A/E363Q, pH 7, 20°C); Arabidopsis thaliana [Schindler 2019]
- 0.0000027 mM for mesotrione (mutant M335H/P336A/E363Q, pH 7, 20°C); Arabidopsis thaliana [Schindler 2019]
- 0.000004 mM for tembotrione (mutant M335H/P336A/E363Q, pH 7, 20°C); Arabidopsis thaliana [Schindler 2019]
- 0.0000041 mM for sulcotrione (mutant M335H/P336A/E363Q, pH 7, 20°C); Arabidopsis thaliana [Schindler 2019]
- 0.0000051 mM for bicyclopyrone (wild-type, pH 7, 20°C); Arabidopsis thaliana [Schindler 2019]
- 0.0000061 mM for topramezone (mutant M335H/P336A/P339T/T341D/E363Q/E426Q, pH 7, 20°C); Arabidopsis thaliana [Schindler 2019]
- 0.0000068 mM for mesotrione (mutant M335H/P336A/P339T/T341D/E363Q/E426Q, pH 7, 20°C); Arabidopsis thaliana [Schindler 2019]
- 0.0000072 mM for topramezone (pH 7, 20°C); Zea mays [Schindler 2019]
- 0.0000075 mM for isoxaflutole (mutant M335H/P336A/P339T/T341D/E363Q/E426Q, pH 7, 20°C); Arabidopsis thaliana [Schindler 2019]
- 0.0000087 mM for tembotrione (pH 7, 20°C); Zea mays [Schindler 2019]
- 0.00001 mM for tembotrione (mutant M335H/P336A/P339T/T341D/E363Q/E426Q, pH 7, 20°C); Arabidopsis thaliana [Schindler 2019]
- 0.000012 mM for DAS 645 (pH and temperature not specified in the publication); Arabidopsis thaliana [Silva 2015]
- 0.000012 mM for sulcotrione (mutant M335H/P336A/P339T/T341D/E363Q/E426Q, pH 7, 20°C); Arabidopsis thaliana [Schindler 2019]
- 0.000015 mM for bicyclopyrone (mutant M335H/P336A/E363Q, pH 7, 20°C); Arabidopsis thaliana [Schindler 2019]
- 0.000015 mM for topramezone (enzyme isolated from Setaria faberi); Setaria faberi [Grossmann 2007]
- 0.000019 mM for 4-decanoyl-5-hydroxy-2,2,6,6-tetramethylcyclohex-4-ene-1,3-dione; Arabidopsis thaliana [Dayan 2009]
- 0.00002 mM for DAS 645 (below, pH and temperature not specified in the publication); Rattus norvegicus [Silva 2015]
- 0.000021 mM for 1,3-diethyl-5-(5-hydroxy-1-methyl-1H-pyrazole-4-carbonyl)-1H-benzo[d] imidazol-2(3H)-one (recombinant His-tagged enzyme, pH 7.0, 30°C); Homo sapiens [Xu 2015]
- 0.000022 mM for 1-ethyl-5-(5-hydroxy-1-methyl-1H-pyrazole-4-carbonyl)-3-methyl-1H-benzo[d] imidazol-2(3H)-one (recombinant His-tagged enzyme, pH 7.0, 30°C); Homo sapiens [Xu 2015]
- 0.000022 mM for 3-ethyl-5-(5-hydroxy-1-methyl-1H-pyrazole-4-carbonyl)-1-propyl-1H-benzo[d] imidazol-2(3H)-one (recombinant His-tagged enzyme, pH 7.0, 30°C); Homo sapiens [Xu 2015]
- 0.000022 mM for sulcotrione (pH and temperature not specified in the publication); Arabidopsis thaliana [Silva 2015]
- 0.000023 mM for bicyclopyrone (pH 7, 20°C); Zea mays [Schindler 2019]
- 0.000023 mM for topramezone (enzyme recombinantly expressed in Arabidopsis thaliana); Setaria faberi [Grossmann 2007]
- 0.000027 mM for mesotrione (pH and temperature not specified in the publication); Arabidopsis thaliana [Silva 2015]
- 0.000039 mM for 1-ethyl-5-(5-hydroxy-1-methyl-1H-pyrazole-4-carbonyl)-3-propyl-1H-benzo[d] imidazol-2(3H)-one (recombinant His-tagged enzyme, pH 7.0, 30°C); Homo sapiens [Xu 2015]
- 0.00004 mM for 5-(5-hydroxy-1-methyl-1H-pyrazole-4-carbonyl)-1,3-dipropyl-1H-benzo[d]imidazol-2(3H)-one (recombinant His-tagged enzyme, pH 7.0, 30°C); Homo sapiens [Xu 2015]
- 0.00004 mM for NTBC (pH and temperature not specified in the publication); Rattus norvegicus [Silva 2015]
- 0.000042 mM for isoxaflutole (pH 7, 20°C); Zea mays [Schindler 2019]
- 0.000043 mM for bicyclopyrone (mutant M335H/P336A/P339T/T341D/E363Q/E426Q, pH 7, 20°C); Arabidopsis thaliana [Schindler 2019]
- 0.000047 mM for 2-[3-[(4-bromophenyl)methoxy]-2-nitrobenzoyl]-3-hydroxycyclohex-2-en-1-one (pH 7, 30°C); Homo sapiens [Ndikuryayo 2019]
- 0.00005 mM for NTBC (pH and temperature not specified in the publication); Arabidopsis thaliana [Silva 2015]
- 0.000059 mM for 5-(5-hydroxy-1-methyl-1H-pyrazole-4-carbonyl)-3-methyl-1-propyl-1H-benzo[d] imidazol-2(3H)-one (recombinant His-tagged enzyme, pH 7.0, 30°C); Homo sapiens [Xu 2015]
- 0.000061 mM for 5-(5-hydroxy-1-methyl-1H-pyrazole-4-carbonyl)-1-isopropyl-3-methyl-1H-benzo[d] imidazol-2(3H)-one (recombinant His-tagged enzyme, pH 7.0, 30°C); Homo sapiens [Xu 2015]
- 0.000062 mM for mesotrione (pH 7, 20°C); Zea mays [Schindler 2019]
- 0.000063 mM for 2-[3-[(2,4-dichlorophenyl)methoxy]-2-nitrobenzoyl]-3-hydroxycyclohex-2-en-1-one (pH 7, 30°C); Homo sapiens [Ndikuryayo 2019]
- 0.000064 mM for 3-ethyl-5-(5-hydroxy-1-methyl-1H-pyrazole-4-carbonyl)-1-isopropyl-1H-benzo[d] imidazol-2(3H)-one (recombinant His-tagged enzyme, pH 7.0, 30°C); Homo sapiens [Xu 2015]
- 0.000068 mM for 2-[3-[(3,5-dimethylphenyl)methoxy]-2-nitrobenzoyl]-3-hydroxycyclohex-2-en-1-one (pH 7, 30°C); Homo sapiens [Ndikuryayo 2019]
- 0.000068 mM for 2-[3-[(4-bromo-2-fluorophenyl)methoxy]-2-nitrobenzoyl]-3-hydroxycyclohex-2-en-1-one (pH 7, 30°C); Homo sapiens [Ndikuryayo 2019]
- 0.00007 mM for 3-hydroxy-2-[3-[(4-isopropylphenyl)methoxy]-2-nitrobenzoyl]cyclohex-2-en-1-one (pH 7, 30°C); Homo sapiens [Ndikuryayo 2019]
- 0.00007 mM for 3-hydroxy-2-[3-[(4-methylphenyl)methoxy]-2-nitrobenzoyl]cyclohex-2-en-1-one (pH 7, 30°C); Homo sapiens [Ndikuryayo 2019]
- 0.000077 mM for 5-(5-hydroxy-1-methyl-1H-pyrazole-4-carbonyl)-1-isopropyl-3-propyl-1H-benzo[d] imidazol-2(3H)-one (recombinant His-tagged enzyme, pH 7.0, 30°C); Homo sapiens [Xu 2015]
- 0.000085 mM for nitisonone (pH 7, 30°C); Homo sapiens [Ndikuryayo 2019]
- 0.00009 mM for 2-benzyl-5-(5-hydroxy-1-methyl-1H-pyrazole-4-carbonyl)-1H-isoindole-1,3(2H)-dione (pH not specified in the publication, 25°C); Arabidopsis thaliana [BRENDA reference 764949]
- 0.000091 mM for 2-[3-[(4-bromophenyl)methoxy]benzoyl]-3-hydroxycyclohex-2-en-1-one (pH 7, 30°C); Homo sapiens [Ndikuryayo 2019]
- 0.000094 mM for sulcotrione (pH 7, 20°C); Zea mays [Schindler 2019]
- 0.000095 mM for 2-[3-[(2,4-difluorophenyl)methoxy]-2-nitrobenzoyl]-3-hydroxycyclohex-2-en-1-one (pH 7, 30°C); Homo sapiens [Ndikuryayo 2019]
- 0.0001 mM for 2-[(3-chlorophenyl)methyl]-5-(5-hydroxy-1-methyl-1H-pyrazole-4-carbonyl)-1H-isoindole-1,3(2H)-dione (pH not specified in the publication, 25°C); Arabidopsis thaliana [BRENDA reference 764949]
- 0.0001 mM for 5-(5-hydroxy-1-methyl-1H-pyrazole-4-carbonyl)-2-[(3-methoxyphenyl)methyl]-1H-isoindole-1,3(2H)-dione (pH not specified in the publication, 25°C); Arabidopsis thaliana [BRENDA reference 764949]
- 0.0001 mM for Cyclopropyl-5-(5-hydroxy-1-methyl-1H-pyrazole-4-carbonyl)-3-methyl-1H-benzo[d] imidazol-2(3H)-one (recombinant His-tagged enzyme, pH 7.0, 30°C); Homo sapiens [Xu 2015]
- 0.0001 mM for tert-butyl-5-(5-hydroxy-1-methyl-1H-pyrazole-4-carbonyl)-3-methyl-1H-benzo[d] imidazol-2(3H)-one (recombinant His-tagged enzyme, pH 7.0, 30°C); Homo sapiens [Xu 2015]
- 0.00011 mM for 2-[(2-chlorophenyl)methyl]-5-(5-hydroxy-1-methyl-1H-pyrazole-4-carbonyl)-1H-isoindole-1,3(2H)-dione (pH not specified in the publication, 25°C); Arabidopsis thaliana [BRENDA reference 764949]
- 0.00011 mM for 2-[(4-bromo-2-fluorophenyl)methyl]-5-(5-hydroxy-1-methyl-1H-pyrazole-4-carbonyl)-1H-isoindole-1,3(2H)-dione (pH not specified in the publication, 25°C); Arabidopsis thaliana [BRENDA reference 764949]
- 0.00012 mM for 2-[(4-chlorophenyl)methyl]-5-(5-hydroxy-1-methyl-1H-pyrazole-4-carbonyl)-1H-isoindole-1,3(2H)-dione (pH not specified in the publication, 25°C); Arabidopsis thaliana [BRENDA reference 764949]
- 0.00013 mM for 1-benzyl-5-(5-hydroxy-1-methyl-1H-pyrazole-4-carbonyl)-3-methyl-1H-benzo[d] imidazol-2(3H)-one (recombinant His-tagged enzyme, pH 7.0, 30°C); Homo sapiens [Xu 2015]
- 0.00013 mM for 1-cyclopentyl-5-(5-hydroxy-1-methyl-1H-pyrazole-4-carbonyl)-3-methyl-1H-benzo[d] imidazol-2(3H)-one (recombinant His-tagged enzyme, pH 7.0, 30°C); Homo sapiens [Xu 2015]

Enzyme: EC 1.13.11.27: 4-hydroxyphenylpyruvate dioxygenase.

References:
[Pascal 1985] Pascal, R.A.; Oliver, M.A.; Chen, Y.C.J. Alternate substrates and inhibitors of bacterial 4-hydroxyphenylpyruvate dioxygenase (1985), Biochemistry, 24, 3158-3165.
[Rundgren 1977a] Rundgren, M. Multiple forms of human 4-hydroxyphenylpyruvate dioxygenase (II) (1977), J. Biol. Chem., 252, 5085-5093.
[Forbes 1994] Forbes, B.J.R.; Hamilton, G.A. Mechanism and mechanism-based inactivation of 4-hydroxyphenylpyruvate dioxygenase (1994), Bioorg. Chem., 22, 343-361.
[Grossmann 2007] Grossmann, K.; Ehrhardt, T. On the mechanism of action and selectivity of the corn herbicide topramezone: a new inhibitor of 4-hydroxyphenylpyruvate dioxygenase (2007), Pest Manag. Sci., 63, 429-439.
[Dayan 2007] Dayan, F.E.; Duke, S.O.; Sauldubois, A.; Singh, N.; McCurdy, C.; Cantrell, C. p-Hydroxyphenylpyruvate dioxygenase is a herbicidal target site for beta-triketones from Leptospermum scoparium (2007), Phytochemistry, 68, 2004-2014.
[Dayan 2009] Dayan, F.E.; Singh, N.; McCurdy, C.R.; Godfrey, C.A.; Larsen, L.; Weavers, R.T.; Van Klink, J.W.; Perry, N.B. Beta-triketone inhibitors of plant p-hydroxyphenylpyruvate dioxygenase: modeling and comparative molecular field analysis of their interactions (2009), J. Agric. Food Chem., 57, 5194-5200.
[Frick 2014] Frick, E.; Spatzal, T.; Gerhardt, S.; Krämer, A.; Einsle, O.; Hüttel, W. Structural and functional characterization of 4-hydroxyphenylpyruvate dioxygenase from the thermoacidophilic archaeon Picrophilus torridus (2014), Extremophiles, 18, 641-651.
[Xu 2014] Xu, Y.L.; Lin, H.Y.; Cao, R.J.; Ming, Z.Z.; Yang, W.C.; Yang, G.F. Pyrazolone-quinazolone hybrids a novel class of human 4-hydroxyphenylpyruvate dioxygenase inhibitors (2014), Bioorg. Med. Chem., 22, 5194-5211 .
[Xu 2015] Xu, Y.L.; Lin, H.Y.; Ruan, X.; Yang, S.G.; Hao, G.F.; Yang, W.C.; Yang, G.F. Synthesis and bioevaluation of pyrazole-benzimidazolone hybrids as novel human 4-hydroxyphenylpyruvate dioxygenase inhibitors (2015), Eur. J. Med. Chem., 92, 427-438 .
[Wang 2015a] Wang, D.W.; Lin, H.Y.; Cao, R.J.; Chen, T.; Wu, F.X.; Hao, G.F.; Chen, Q.; Yang, W.C.; Yang, G.F. Synthesis and herbicidal activity of triketone-quinoline hybrids as novel 4-hydroxyphenylpyruvate dioxygenase inhibitors (2015), J. Agric. Food Chem., 63, 5587-5596 .
[Wang 2016] Wang, D.W.; Lin, H.Y.; He, B.; Wu, F.X.; Chen, T.; Chen, Q.; Yang, W.C.; Yang, G.F. An efficient one-pot synthesis of 2-(aryloxyacetyl)cyclohexane-1,3-diones as herbicidal 4-hydroxyphenylpyruvate dioxygenase inhibitors (2016), J. Agric. Food Chem., 64, 8986-8993 .
[Silva 2015] Silva, T.; Dos Santos Pires, M.; De Castro, A.; Da Cunha, E.; Caetano, M.; Ramalho, T. Molecular insight into the inhibition mechanism of plant and rat 4-hydroxyphenylpyruvate dioxygenase by molecular docking and DFT calculations (2015), Med. Chem. Res., 24, 3958-3971 .
[Wang 2015b] Wang, D.W.; Lin, H.Y.; Cao, R.J.; Ming, Z.Z.; Chen, T.; Hao, G.F.; Yang, W.C.; Yang, G.F. Design, synthesis and herbicidal activity of novel quinazoline-2,4-diones as 4-hydroxyphenylpyruvate dioxygenase inhibitors (2015), Pest Manag. Sci., 71, 1122-1132 .
[Chiari 2015] Chiari, M.E.; Tosoni, L.; Joray, M.B.; Diaz Napal, G.N.; Palacios, S.M.; Ruiz, G.M.; Vera, D.M.; Carpinella, M.C. The inhibitory activity of plants from central Argentina on p-hydroxyphenylpyruvate dioxygenase. Isolation and mechanism of inhibition of a flavanone from Flourensia oolepis (2015), Planta Med., 81, 1382-1391 .
[Ndikuryayo 2019] Ndikuryayo, F.; Kang, W.M.; Wu, F.X.; Yang, W.C.; Yang, G.F. Hydrophobicity-oriented drug design (HODD) of new human 4-hydroxyphenylpyruvate dioxygenase inhibitors (2019), Eur. J. Med. Chem., 166, 22-31 .
[BRENDA reference 764949] BRENDA reference 764949 
[Liu 2020] Liu, B.; Peng, Q.; Sheng, M.; Ni, H.; Xiao, X.; Tao, Q.; He, Q.; He, J. Isolation and characterization of a topramezone-resistant 4-hydroxyphenylpyruvate dioxygenase from Sphingobium sp. TPM-19 (2020), J. Agric. Food Chem., 68, 1022-1029 .
[Schindler 2019] Schindler, C.E.M.; Hollenbach, E.; Mietzner, T.; Schleifer, K.J.; Zacharias, M. Free energy calculations elucidate substrate binding, gating mechanism, and tolerance-promoting mutations in herbicide target 4-hydroxyphenylpyruvate dioxygenase (2019), Protein Sci., 28, 1048-1058 .